Hydrolysis of an ester group: reactions of human microbiome metabolites

Source: MiMeDB, the Microbial Metabolites Database

Reactions (main precursor => main product):
Water => Methanol; enzyme: Pimeloyl-[acyl-carrier protein] methyl ester esterase; found in 1 microbe, among them Escherichia coli; source PathBank
Ferric enterobactin => 2,3-Dihydroxybenzoylserine; enzyme: Iron(III) enterobactin esterase; found in 1 microbe, among them Escherichia coli; source PathBank
Water => Hydrogen Ion; enzyme: Sterol esterase TGL1; found in 1 microbe
N-acetyl-9-O-acetylneuraminate => Acetic acid; enzyme: Hemagglutinin-esterase; found in 44 microbes, among them Murine coronavirus, Influenza C virus, Bovine torovirus, Betacoronavirus 1, Human coronavirus HKU1, Porcine torovirus, Salmon isavirus; source RHEA
N-acetyl-4-O-acetylneuraminate => Acetic acid; enzyme: Hemagglutinin-esterase; found in 44 microbes, among them Murine coronavirus, Influenza C virus, Bovine torovirus, Betacoronavirus 1, Human coronavirus HKU1, Porcine torovirus, Salmon isavirus; source RHEA
triacetin => Acetic acid; enzyme: GDSL-like esterase Rv1075c; found in 1 microbe, among them Mycobacterium tuberculosis; source RHEA